Candidate Homo sapiens genes, from OCR of the figure and alias matching: GFAP, S100B, GDNF, TMPRSS2, ACE2, IMPACT

Caption: Enteric glia properties during inflammation and potential mechanisms during viral infection. A: gastrointestinal and enteric neural COVID-19 features and hypotheses are highlighted. B: upon exposure to viral protein, enteric glia seems to activate a glial network response in a gut-brain direction through its Cx43 connections impacting central neuroinflammation and cognition. C: enteric glia are able to promote immune responses due to TLRs expression and ability to antigen presentation, besides ACE-2 and TMPRSS2, molecule receptors relevant to SARS-CoV-2 infection. D: enteric glia reactivity is often associated with gastrointestinal dysfunctions (e.g., inflammatory bowel diseases, neurodegeneration) while gastrointestinal dysfunction is correlated with more severe respiratory tract conditions. E: during inflammation/disease, several homeostatic pathways between the glia and epithelium or glia and neurons are often deregulated impacting gastrointestinal health. Since enteric neurons are infected by SARS-CoV-2, neuro-glial interactions are probably modified. F: enteric glia release immune mediators, such as pro-inflammatory cytokines, which collaborate with the NF-kB pathway. Several aspects of enteric glial physiology during gut inflammation could be related to the gastrointestinal and even systemic condition described during COVID-19, acting as a direct or indirect pathological inductor. Created with Bio-Render with permission. COVID-19, coronavirus disease 2019; SARS-CoV-2, severe acute respiratory syndrome coronavirus 2.
Paper: Enteric nervous system as a target and source of SARS-CoV-2 and other viral infections. Luisa Valdetaro, et al. Am J Physiol Gastrointest Liver Physiol. 2023 Aug 1;325(2):G93-G108. PMC10390051, F3
Pathway figure: Enteric nervous system as a target and source of SARS-CoV-2 and other viral infections
